Transport systems of one family in the Transporter Classification Database (Putative transport proteins).

Uncharacterized protein of 207 aas and 6 TMSs in a 2 + 2 + 2 TMS arrangement
Example: UP of Candidatus Saccharibacteria bacterium
Protein: AKM79894 - AKM79894.1 hypothetical protein UW38_C0001G0023 - Candidatus Saccharibacteria bacterium GW2011_GWC2_44_17 - 6 TMS

Uncharacterized protein of 212 aas and 6 TMSs.
Example: UP of Pedobacter sp. (Candidatus Saccharibacteria bacterium (glacier metagenome))
Protein: MBC7746859.1 - hypothetical protein H7Y40_02675 - Candidatus Saccharibacteria bacterium - 5 TMS

Uncharacterized protein of 236 aas and 6 TMSs in a 2 + 2 + 2 TMS arrangement.
Example: UP of candidate division TM7 genomosp. GTL1
Protein: EDK72749.1 - hypothetical protein TM7_0093 - candidate division TM7 genomosp. GTL1 - 6 TMS

Together, these records describe The Uncharacterized 6 TMS Protein (U6P) Family (TC 9.B.424).